Organism: Homo sapiens
Source: PhosphoSitePlus regulatory sites

Modified sites with a known effect (2):
- S152 phosphorylation: EGCPRTYsTAGNLRT | domain zf-C2H2 | function: activity, inhibited | process: apoptosis, induced; transcription, inhibited | PMID 35027733
- T254 phosphorylation: RKHIRTHtGEKPFRC | function: intracellular localization | process: transcription, inhibited | PMID 24962574

Protein: MTF1 (metal regulatory transcription factor 1)
Protein type: C2H2-type zinc finger protein; Transcription factor
UniProt: Q14872
